MNXR183607: coagulation factor Xa

Reaction: Peptides-holder (MNXM1091371) + Thrombin (MNXM13038) + N-Terminal amino acid (MNXM729030) = a prothrombin (MNXM12792) + H2O (WATER)
Not balanced or not checked.
Compounds:
- Peptides-holder (MNXM1091371; seedM:cpd36163), C2H3NO2*2, charge 0, SMILES [*][NH2+][C@@H]([*])C(=O)[O-]
- Thrombin (MNXM13038; chebi:9574)
- N-Terminal amino acid (MNXM729030; keggC:C01076), C2H3NO*2, charge 0, SMILES [*]C(=O)[C@H]([*])N
- a prothrombin (MNXM12792; metacycM:Prothrombins), C4H4N2O2*4, charge 0, SMILES [*]N[C@@H]([*])C(=O)N[C@@H]([*])C([*])=O
- H2O (WATER; mnx:WATER), H2O, charge 0, SMILES [H]O[H]
EC numbers: 3.4.21.6 (coagulation factor Xa); 3.4.21.60 (scutelarin)

The same reaction in each source database:
- ModelSEED rxn40672: H2O + Prothrombins = N-Terminal amino acid + Thrombins + Peptides-holder
